# CUL3
Organism: Homo sapiens
Modification: monoubiquitination
Protein name: Cullin-3

Substrates and sites (the sources may list a subunit or partner of the modifying enzyme):
- PLK1: Lys492 [SIGNOR; PMID 23455478]